Left side:
- L-phenylalanine [L-phenylalanine zwitterion] (inside): CHEBI:58095; formula C9H11NO2, charge 0; SMILES [NH3+][C@@H](Cc1ccccc1)C(=O)[O-]
- H(+) [hydron] (inside): CHEBI:15378; formula H, charge 1; SMILES [H+]
Right side:
- L-phenylalanine [L-phenylalanine zwitterion] (outside): CHEBI:58095; formula C9H11NO2, charge 0; SMILES [NH3+][C@@H](Cc1ccccc1)C(=O)[O-]
- H(+) [hydron] (outside): CHEBI:15378; formula H, charge 1; SMILES [H+]
Reaction SMILES (left to right): [NH3+][C@@H](CC1=CC=CC=C1)C(=O)[O-].[H+]>>[NH3+][C@@H](CC1=CC=CC=C1)C(=O)[O-].[H+]
Status: approved, transport across a membrane, chemically balanced.

Enzymes curated in Swiss-Prot (15 proteins, 9 organisms):
- Arabidopsis thaliana (Mouse-ear cress): AAP2, Amino acid permease 2 (Q38967; physiological direction right-to-left; experimental; PMID:7608199); AAP3, Amino acid permease 3 (Q39134; physiological direction right-to-left; experimental; PMID:7608199); AAP1, Amino acid permease 1 (Q42400; physiological direction right-to-left; experimental; PMID:7608199); AAP5, Amino acid permease 5 (Q8GUM3; physiological direction right-to-left; experimental; PMID:7608199); AAP4, Amino acid permease 4 (Q9FN04; physiological direction right-to-left; experimental; PMID:7608199); CAT6, Cationic amino acid transporter 6 (Q9LZ20; physiological direction right-to-left; curator inference; PMID:17052324)
- Corynebacterium glutamicum (strain ATCC 13032 / DSM 20300 / JCM 1318 / BCRC 11384 / CCUG 27702 / LMG 3730 / NBRC 12168 / NCIMB 10025 / NRRL B-2784 / 534): aroP, Aromatic amino acid transport protein AroP (Q46065; physiological direction right-to-left; curator inference; PMID:7592354)
- Escherichia coli (strain K12): aroP, Aromatic amino acid transport protein AroP (P15993; physiological direction right-to-left; curator inference; PMID:10735864, PMID:4919744, PMID:9150230); pheP, Phenylalanine-specific permease (P24207; physiological direction right-to-left; curator inference; PMID:10735864, PMID:1711024, PMID:8226700)
- Escherichia coli O157:H7: aroP, Aromatic amino acid transport protein AroP (Q8X968; physiological direction right-to-left; by similarity)
- Escherichia coli O6:H1 (strain CFT073 / ATCC 700928 / UPEC): aroP, Aromatic amino acid transport protein AroP (Q8FL49; physiological direction right-to-left; by similarity)
- Salmonella typhi: aroP, Aromatic amino acid transport protein AroP (P0A188; physiological direction right-to-left; by similarity)
- Salmonella typhimurium (strain LT2 / SGSC1412 / ATCC 700720): aroP, Aromatic amino acid transport protein AroP (P0CK99; physiological direction right-to-left; by similarity)
- Salmonella typhimurium (strain SL1344): aroP, Aromatic amino acid transport protein AroP (E1W822; physiological direction right-to-left; by similarity)
- Shigella flexneri: aroP, Aromatic amino acid transport protein AroP (P59737; physiological direction right-to-left; by similarity)

Literature: PMID:8226700, PMID:8567681, PMID:1711024, PMID:12148530

These participants make up RHEA:28923: L-phenylalanine(in) + H(+)(in) = L-phenylalanine(out) + H(+)(out)
Cross-references: MetaCyc RXN-14646
